# gibberellin 3beta-dioxygenase
EC 1.14.11.15
Class: Oxidoreductases > Acting on paired donors, with incorporation or reduction of molecular oxygen > With 2-oxoglutarate as one donor, and incorporation of one atom of oxygen into each donor
Systematic name: (gibberellin-20),2-oxoglutarate:oxygen oxidoreductase (3beta-hydroxylating)
Also called: gibberellin 3beta-hydroxylase; (gibberrellin-20),2-oxoglutarate: oxygen oxidoreductase (3beta-hydroxylating)

Reaction:
* gibberellin 20 + 2-oxoglutarate + O2 = gibberellin 1 + succinate + CO2

Reactions in KEGG:
* Gibberellin A9 + 2-Oxoglutarate + Oxygen <=> Gibberellin A4 + Succinate + CO2 (R06336)
* Gibberellin A20 + 2-Oxoglutarate + Oxygen <=> Gibberellin A1 + Succinate + CO2 (R03009)

Substrates:
* gibberellin 20; 2-oxoglutarate; O2

Products:
* gibberellin 1; succinate; CO2

Pathways:
* Diterpenoid biosynthesis (map00904)
* Metabolic pathways (map01100)
* Biosynthesis of secondary metabolites (map01110)

Comment:
* Requires Fe2+ and ascorbate.

Orthologs:
* gibberellin 3beta-dioxygenase (GA3ox, K04124): Arabidopsis GA3OX1, GA3OX4, GA3OX2, GA3OX3

History:
* EC 1.14.11.15 created 1992

References:
* Kwak S-S et al. Partial-purification and characterization of gibberellin 3beta-hydroxylase from immature seeds of Phaseolus vulgaris L. Plant Cell Physiol 29:935-943 (1988)
